Organism: Arabidopsis thaliana
Source: AraCyc 15.0

Reaction steps:
1. starch + n ATP + n H2O => a 6-phosphogluco-amylopectin + n AMP + n phosphate (EC 2.7.9.4)
   enzyme: starch, water dikinase, encoded by GWD (AT1G10760.1); evidence: experimental, PMID 18419779
2. a 6-phosphogluco-amylopectin + n ATP + n H2O => a 6-phosphogluco-3-phosphogluco-amylopectin + n AMP + n phosphate (EC 2.7.9.5)
   enzyme: phosphoglucan, water dikinase, encoded by AT5G01260.2; evidence: computational
   enzyme: 6-phosphoglucan starch, water dikinase, encoded by PWD (AT5G26570.1); evidence: experimental, PMID 18419779
3. a 6-phosphogluco-3-phosphogluco-amylopectin + n H2O => an exposed unphosphorylated, unbranched malto-oligosaccharide tail on amylopectin + n phosphate (EC 3.1.3)
   enzyme: phosphoric monoester hydrolase, encoded by AT3G10940.1; evidence: computational
   enzyme: AT3G01510.1, encoded by AT3G01510.1; evidence: computational
   enzyme: 6-phosophogluco-3-phosphogluco-starch phosphatase, encoded by SEX4 (AT3G52180.1); evidence: experimental, PMID 20018599
   enzyme: 6-phosophogluco-3-phosphogluco-starch phosphatase, encoded by AT3G52526.2; evidence: computational
4. a 6-phosphogluco-amylopectin + n H2O => an exposed unphosphorylated, unbranched malto-oligosaccharide tail on amylopectin + n phosphate (EC 3.1.3)
   enzyme: 6-phosophogluco-starch phosphatase, encoded by AT3G52526.2; evidence: computational
   enzyme: phosphoric monoester hydrolase, encoded by AT3G10940.1; evidence: computational
   enzyme: 6-phosophogluco-starch phosphatase, encoded by SEX4 (AT3G52180.1); evidence: experimental, PMID 20018599
   enzyme: AT3G01510.1, encoded by AT3G01510.1; evidence: computational
   follows step 1
5. an exposed unphosphorylated, unbranched malto-oligosaccharide tail on amylopectin + n H2O => maltose + an exposed unphosphorylated, (α-1,6)-branched malto-oligosaccharide tail on amylopectin (EC 3.2.1.2)
   enzyme: 1,4-α-D-glucan maltohydrolase, encoded by BAM3 (AT4G17090.1); located in chloroplast stroma; evidence: curator inference, PMID 19141707. Note: The activity of BAM3 in vitro is enhanced when it is incubated in the presence of GWD (from potato) and ISA3 and SEX4 from Arabidopsis thaliana [PMID 19141707].
   follows step 3
6. an exposed unphosphorylated, (α-1,6)-branched malto-oligosaccharide tail on amylopectin + n H2O => amylopectin + n linear malto-oligosaccharide (EC 3.2.1.68)
   enzyme: isoamylase, encoded by ISA3 (AT4G09020.1); evidence: curator inference, PMID 18815382, 16495218
   follows step 7
7. a linear malto-oligosaccharide + H2O => maltose + a linear malto-oligosaccharide (EC 3.2.1.2)
   enzyme: 1,4-α-D-glucan maltohydrolase, encoded by BAM3 (AT4G17090.1); located in chloroplast stroma; evidence: curator inference, experimental, PMID 10652124, 18390594. Note: The actual enzyme assay was carried out using amylopectin [PMID 10652124, 18390594], but models of starch degradation suggest that some of the free linear malto-oligosaccharides released by ISA3 can then be used to produce maltose through the activity of this enzyme [PMID 18390594, 20192737].
8. a glucan + maltotriose => a glucan + D-glucopyranose (EC 2.4.1.25)
   enzyme: maltotriose α-1,4-glucanotransferase, encoded by DPE1 (AT5G64860.1); evidence: experimental, PMID 11359613
9. an exposed unphosphorylated, unbranched malto-oligosaccharide tail on amylopectin + n H2O => amylopectin + maltose (EC 3.2.1.2)
   enzyme: 1,4-a-D-glucan maltohydrolase, encoded by BAM3 (AT4G17090.1); located in chloroplast stroma; evidence: curator inference, PMID 19141707. Note: The activity of BAM3 in vitro is enhanced when it is incubated in the presence of GWD (from potato) and ISA3 and SEX4 from Arabidopsis thaliana [PMID 19141707].
   follows step 3, 4

Genes (10): SEX1, AT5G01260, PWD, LSF2, LSF1, SEX4, AT3G52526, CT-BMY, ISA3, DPE1

This is the pathway starch degradation II

Identifier: PWY-6724
Synonyms: starch mobilization in chloroplast stroma; transitory starch degradation in chloroplast stroma; starch degradation in chloroplast stroma
Pathway class: Starch Degradation
Linked pathways: D-glucose -> to cytosol; maltose -> to cytosol; D-GLUCOSE -> to cytosol -> sucrose biosynthesis I (from photosynthesis); α-maltose -> sucrose biosynthesis I (from photosynthesis)
Evidence: experimental
References: PMID 12508068, 10907795, 9750347, 9761796, 11359613, 12508060, 10652124, 20192737, 17631522, 20018599, 19141707

Summary:
General Background

Plants accumulate and mobilize starch in both photosynthetic tissue (leaves) and non-photosynthetic storage tissues (such as tuber and seed endosperm). In leaves, starch is synthesized during the light period and is degraded during the dark period. In storage tissues, starch is degraded during tuber sprouting and seed germinating. Except for seed endosperm where starch degradation occurs in an acellular tissue, starch degradation generally occurs in the plastids (chloroplast of leaves and amyloplast of tubers) where starch accumulates. Isoforms of the starch degradation enzymes are also found and in many cases abundant in extra-plastidic subcellular locations in leaves and tubers. Their physiological functions are not well understood [PMID 20192737].

About This Pathway

In leaves, starch biosynthesis leads to the formation of granules in the chloroplast stroma during the light period and the granules are degraded during the dark period. The starch granules have very complex structures. Starch is composed of two different polyglucan chains, amylopectins and α-amyloses. The amylopectin chains form double helices that are tightly packed in layers of crystalline lamellae. Starch degradation must proceed from the outside of these granules and requires the disruption of the tight association between amylopectin chains [PMID 20192737].

Recent work has helped to reveal multiple enzymes that are involved in making the exterior polyglucan chains on the starch polymers more accessible to hydrolytic degradation. Notably, in Arabidopsis two enzymes, glucan, water dikinase (GWD) [PMID 16914145, 17666166] and phosphoglucan, water dikinase (PWD) [PMID 15686522, 15618411] sequentially catalyze the addition of phosphate to the C6 and then the C3 residues of glucosyl residues in the amylopectin chains to move them from an insoluble to a soluble state [PMID 19325165, 20192737]. The SEX4 glucan phosphatase can help to make these soluble chains better substrates for the hydrolytic activity of β-amylases by removing the phosphates residues [PMID 20192737]. 

β-amylases such as BAM3 remove maltose units from the α-1,4-linked unbranched chains of the amylopectin. Maltose is then transported out of the chloroplast for inclusion in various cytosolic sugar metabolism pathways.

As BAM3 and other chloroplastic β-amylases release maltose from the exposed chains, they eventually encounter branch points introduced by α-1,6-linked glucosyl residues. Glucoses linked in this manner are not substrates for β-amylases so these enzymes cannot act on the exposed chains again until a debranching enzyme, such as isoamylase 3 (ISA3) removes the α-1,6 linkages. Chloroplastic β-amylases can then continue to release maltose units for export. Malto-oligosaccharide chains containing fewer than four glucosyl residues can be acted on by DPE1 or other chloroplastic disproportionating enzymes to release glucose. This glucose is also be transported to the cytosol for use in sugar metabolism [PMID 20192737].

Though it is not depicted in this pathway, Chloroplastic β-amylases enzymes also likey act on any α-1,4-linked-malto-oligosaccharide chains that are free in the stroma that contain at least four glucose residues [PMID 20192737]. 

In some species, including Chlamydomonas reinhardtii [PMID 17018036]and Oryza sativa (rice) [PMID 18621947], the malto-oligosaccharides may also be broken down to α-D-glucose 1-phosphate by malto-oligosaccharide phosphorylase enzymes (see reaction). Although a chloroplastic enzyme with this activity can be found in Arabidopsis (PHS1), there is no evidence that it actually participates in starch degradation in that species [PMID 15173560]. In general, the potential in planta role of these enzymes in starch degradation remains a matter of on-going debate and investigation [PMID 20192737].
